ModelSEED model template for Gram-negative bacteria, version 7

A template lists the reactions a draft metabolic model receives: conditional reactions when a genome encodes the functional roles of a complex, universal and spontaneous reactions always, gap-filling reactions only when needed for growth.

6284 conditional, 2258 gapfilling, 11 universal, 31 spontaneous reactions.

GramNegativeBiomass: mass fractions protein 0.544167, rna 0.191167, dna 0.0121667, lipid 0.0741667, cellwall 0.158167, cofactor 0.0201667; growth-associated ATP 40. Components: ATP -0.262 (rna); GTP -0.322 (rna); CTP -0.2 (rna); UTP -0.216 (rna); dATP -1 (dna); dGTP -1 (dna); dCTP -1 (dna); TTP -1 (dna); L-Glutamate 0.0492 (protein); Glycine 0.1145 (protein); L-Alanine 0.0961 (protein); L-Lysine 0.0641 (protein); L-Aspartate 0.0451 (protein); L-Arginine 0.0554 (protein); L-Glutamine 0.0492 (protein); L-Serine 0.0403 (protein); L-Methionine 0.0287 (protein); L-Tryptophan 0.0106 (protein); L-Phenylalanine 0.0347 (protein); L-Tyrosine 0.0271 (protein); L-Cysteine 0.0171 (protein); L-Leucine 0.0843 (protein); L-Histidine 0.0178 (protein); L-Proline 0.0414 (protein); L-Asparagine 0.0451 (protein); L-Valine 0.0791 (protein); L-Threonine 0.0474 (protein); L-Isoleucine 0.0543 (protein); ATP -1 (energy); Biomass 1 (other); CoA -1 (cofactor); ACP -1 (cofactor); NAD -1 (cofactor); NADP -1 (cofactor); K+ -1 (cofactor); Mg -1 (cofactor); Fe+3 -1 (cofactor); Ca2+ -1 (cofactor); Phosphate -1 (cofactor); Cl- -1 (cofactor); Co2+ -1 (cofactor); Cu2+ -1 (cofactor); FAD -1 (cofactor); Fe+2 -1 (cofactor); Mn2+ -1 (cofactor); Sulfate -1 (cofactor); Zn2+ -1 (cofactor); Pyridoxal phosphate -1 (cofactor); Riboflavin -1 (cofactor); S-Adenosyl-L-methionine -1 (cofactor); 10-Formyltetrahydrofolate -1 (cofactor); Tetrahydrofolate -1 (cofactor); 5-Methyltetrahydrofolate -1 (cofactor); GSH -1 (cofactor); Heme -1 (cofactor); Siroheme -1 (cofactor); Spermidine -1 (cofactor); Putrescine -1 (cofactor); TPP -1 (cofactor); Ubiquinone-8 -1 (cofactor); 2-Demethylmenaquinone 8 -1 (cofactor); Menaquinone 8 -1 (cofactor); Calomide -1 (cofactor); Stearoylcardiolipin (B. subtilis) -1 (lipid); Phosphatidylglycerol dioctadecanoyl -1 (lipid); phosphatidylethanolamine dioctadecanoyl -1 (lipid); Lauroyl-KDO2-lipid IV(A) -1 (cellwall); Bactoprenyl diphosphate -1 (cellwall); Peptidoglycan polymer (n subunits) -1 (cellwall)

Reactions by pathway: Acridone alkaloid biosynthesis (3); Aflatoxin biosynthesis (2); Alanine, aspartate and glutamate metabolism (31); Amino Acids and Derivatives (36); Amino sugar and nucleotide sugar metabolism (89); Aminobenzoate degradation (69); Anthocyanin biosynthesis (43); Arachidonic acid metabolism (55); Arginine and proline metabolism (102); Ascorbate and aldarate metabolism (39); Atrazine degradation (21); Benzoate degradation (59); Benzoxazinoid biosynthesis (6); Betalain biosynthesis (5); Biosynthesis of 12-, 14- and 16-membered macrolides (44); Biosynthesis of ansamycins (7); Biosynthesis of siderophore group nonribosomal peptides (4); Biosynthesis of type II polyketide products (18); Biosynthesis of unsaturated fatty acids (32); Biosynthesis of vancomycin group antibiotics (9); Biotin metabolism (11); Bisphenol degradation (11); Brassinosteroid biosynthesis (13); Butanoate metabolism (36); C5-Branched dibasic acid metabolism (18); Caffeine metabolism (34); Caprolactam degradation (20); Carbohydrates (122); Carbon fixation in photosynthetic organisms (10); Carbon fixation pathways in prokaryotes (11); Carotenoid biosynthesis (52); Cell Wall and Capsule (54); Chloroalkane and chloroalkene degradation (16); Chlorocyclohexane and chlorobenzene degradation (60); Citrate cycle (TCA cycle) (7); Clavulanic acid biosynthesis (7); Clustering-based subsystems (62); Cofactors, Vitamins, Prosthetic Groups, Pigments (25); Cyanoamino acid metabolism (24); Cysteine and methionine metabolism (55); D-Alanine metabolism (3); D-Arginine and D-ornithine metabolism (8); D-Glutamine and D-glutamate metabolism (7); DDT degradation (12); Dioxin degradation (19); Diterpenoid biosynthesis (39); Dormancy and Sporulation (1); Drug metabolism - cytochrome P450 (39); Drug metabolism - other enzymes (34); Ether lipid metabolism (24); Ethylbenzene degradation (10); Experimental Subsystems (220); Fatty Acids, Lipids, and Isoprenoids (131); Fatty acid biosynthesis (50); Fatty acid degradation (30); Fatty acid elongation (11); Flavone and flavonol biosynthesis (39); Flavonoid biosynthesis (67); Fluorobenzoate degradation (30); Folate biosynthesis (27); Fructose and mannose metabolism (43); Furfural degradation (1); Galactose metabolism (46); Geraniol degradation (19); Glucosinolate biosynthesis (31); Glutathione metabolism (31); Glycerolipid metabolism (15); Glycerophospholipid metabolism (35); Glycine, serine and threonine metabolism (56); Glycolysis / Gluconeogenesis (20); Glycosphingolipid biosynthesis - ganglio series (6); Glyoxylate and dicarboxylate metabolism (65); Histidine metabolism (38); Indole alkaloid biosynthesis (36); Inositol phosphate metabolism (42); Insect hormone biosynthesis (12); Isoflavonoid biosynthesis (45); Isoquinoline alkaloid biosynthesis (61); Limonene and pinene degradation (22); Linoleic acid metabolism (11); Lipoic acid metabolism (4); Lipopolysaccharide biosynthesis (22); Lysine biosynthesis (29); Lysine degradation (51); Membrane Transport (45); Metabolism of Aromatic Compounds (2); Metabolism of xenobiotics by cytochrome P450 (61); Methane metabolism (67); Miscellaneous (1); Monoterpenoid biosynthesis (37); Motility and Chemotaxis (1); N-Glycan biosynthesis (3); Naphthalene degradation (42); Nicotinate and nicotinamide metabolism (58); Nitrogen Metabolism (11); Nitrogen metabolism (21); Nitrotoluene degradation (17); Novobiocin biosynthesis (11); Nucleosides and Nucleotides (9); One carbon pool by folate (21); Other (3); Other reactions (2841); Pantothenate and CoA biosynthesis (24); Penicillin and cephalosporin biosynthesis (16); Pentose and glucuronate interconversions (62); Pentose phosphate pathway (28); Peptidoglycan biosynthesis (12); Phenylalanine metabolism (58); Phenylalanine, tyrosine and tryptophan biosynthesis (40); Phenylpropanoid biosynthesis (50); Phosphonate and phosphinate metabolism (15); Phosphorus Metabolism (4); Polycyclic aromatic hydrocarbon degradation (46); Polyketide sugar unit biosynthesis (21); Porphyrin and chlorophyll metabolism (107); Primary bile acid biosynthesis (39); Propanoate metabolism (44); Protein Metabolism (1); Purine metabolism (138); Puromycin biosynthesis (7); Pyrimidine metabolism (110); Pyruvate metabolism (54); Regulation and Cell signaling (1); Respiration (16); Retinol metabolism (23); Riboflavin metabolism (21); Selenocompound metabolism (8); Sesquiterpenoid and triterpenoid biosynthesis (28); Sphingolipid metabolism (35); Starch and sucrose metabolism (36); Steroid biosynthesis (38); Steroid degradation (4); Steroid hormone biosynthesis (96); Stilbenoid, diarylheptanoid and gingerol biosynthesis (4); Streptomycin biosynthesis (18); Stress Response (55); Styrene degradation (13); Sulfur Metabolism (19); Sulfur metabolism (23); Taurine and hypotaurine metabolism (12); Terpenoid backbone biosynthesis (37); Tetracycline biosynthesis (3); Thiamine metabolism (21); Toluene degradation (29); Transport (605); Tropane, piperidine and pyridine alkaloid biosynthesis (26); Tryptophan metabolism (78); Tyrosine metabolism (89); Ubiquinone and other terpenoid-quinone biosynthesis (46); Valine, leucine and isoleucine biosynthesis (18); Valine, leucine and isoleucine degradation (34); Virulence (22); Vitamin B6 metabolism (36); Xylene degradation (34); Zeatin biosynthesis (23); alpha-Linolenic acid metabolism (26); beta-Alanine metabolism (16)